Pathway figure: Activation of the DNA damage response upon CDT exposure
Paper: The Cytolethal Distending Toxin Effects on Mammalian Cells: A DNA Damage Perspective. Elisabeth Bezine, et al. Cells. 2014 Jun;3(2):592-615. PMC4092857, F3
Text mining of the figure suggests these Homo sapiens genes: ATR, ATM, CDC25A, CDC25C, CDK4, CDK2, CDK1, BAX, ATRIP

Caption: The activation of the DNA damage response upon CDT exposure. This picture depicts the DDR molecular events induced after CDT intoxication. The dotted lines represent well-studied events occurring during the DDR, but not yet demonstrated in the context of CDT exposure. CdtB-induced DNA lesions are detected by sensors, such as the MRN complex and RPA, resulting in the recruitment and the activation of the PI3K related kinases, ATM and ATR. ATM and ATR then phosphorylate hundreds of substrates, including H2AX, CHK1, CHK2 and p53 (black arrows). This signaling cascade results in the regulation of cell cycle modulators (blue lines), through the inhibition of CDC25C phosphatase by CHK2 and, possibly, CHK1. Phosphorylated CDC25C is unable to activate the cyclin B/CDK1 complex (red crosses), essential for mitotic entry. Moreover, the p53-dependent accumulation of p21 blocks cells in G1 by inhibiting the CDK2/cyclin E complex. At the same time, the DSB repair mechanisms (NHEJ and HR) are activated by ATM and ATR (red arrows). However, if the level of DNA lesions is too severe, the process of cell death is initiated (green arrows). Apoptotic cell death can be induced by an intrinsic pathway involving p53 activation, leading to an increase in the BAX level, the sequestration and inactivation of Bcl-2, the mitochondrial release of cytochrome C and caspase 9 activation. Apoptosis can also be induced through the activation of the extrinsic pathway, involving caspase 8 activation. In both cases, this leads to caspase 3 activation and apoptotic cell death.
